MNXR134751: 2-chloro-2,5-dihydro-5-oxofuran-2-acetate lyase (decyclizing)

Reaction: cis-4-carboxymethylenebut-2-en-4-olide (MNXM732407) = (2E,4Z)-2-chloromuconate (MNXM735967)
Not balanced or not checked.
EC numbers: 5.5.1.7 (chloromuconate cycloisomerase)

The same reaction in each source database:
- ModelSEED rxn04655 (2-chloro-2,5-dihydro-5-oxofuran-2-acetate lyase (decyclizing)): 2-Chloro-cis,cis-muconate = trans-4-Carboxymethylenebut-2-en-4-olide
